# stringent starvation protein B
KEGG ortholog K03600
Symbol: sspB

[Functional classification]
- KEGG Orthology (KO) > Brite Hierarchies > Protein families: genetic information processing > Transcription machinery
- Transcription machinery > Prokaryotic type > Bacterial type > Other transcription-related factors > RNA polymerase-associated proteins

[Genes in model organisms]
- Escherichia coli K-12 MG1655: sspB
- Pseudomonas aeruginosa PAO1: sspB

[Cross-references]
- COG: COG2969

[References]
- Levchenko I et al. A specificity-enhancing factor for the ClpXP degradation machine. Science 289:2354-6 (2000) doi:10.1126/science.289.5488.2354
